IAA biosynthesis VI (via indole-3-acetamide)

Organism: Oryza sativa
Source: Plant Reactome R-OSA-1119388; GO: obsolete indoleacetic acid biosynthetic process via tryptophan (GO:0009848)

Part of: Hormone signaling, transport, and metabolism

IAA biosynthesis VI - (IAA biosynthesis via indole-3-acetamide)

Steps in order:

Step 1. Tryptophan 2-monooxygenase
tryptophan-2-monooxygenase converts L-tryptophan to indole-3-acetamide. No rice orthologs found
Inputs: L-Trp + O2
Outputs: CO2 + H2O + indole-3-acetamide
Compartment: cytosol
Where:
  L-Trp = L-tryptophan zwitterion
References, PMID: 20701997
Leads to: step 2

Step 2. indole acetamide hydrolase/amidase
tryptophan-2-monooxygenase converts L-tryptophan to indole-3-acetamide. No rice orthologs found
Inputs: indole-3-acetamide + H2O
Outputs: IAA + NH3
Compartment: cytosol
Catalysed by: amidase family protein, amidase activity (EC 3.5.1.4)
Where:
  IAA = indole-3-acetic acid
  amidase family protein = any of amidase family protein (LOC_OS04G02754.1) (Os04g0117900), amidase family protein (LOC_OS04G02780.1) (AMI1)
References, PMID: 20701997

Genes (2): AMI1, Os04g0117900